Enzyme: holo-[acyl-carrier-protein] synthase
EC 2.7.8.7
Class: Transferases > Transferring phosphorus-containing groups > Transferases for other substituted phosphate groups
Systematic name: CoA-[4'-phosphopantetheine]:apo-[acyl-carrier protein] 4'-pantetheinephosphotransferase
Also called: acyl carrier protein holoprotein (holo-ACP) synthetase; holo-ACP synthetase; coenzyme A:fatty acid synthetase apoenzyme 4'-phosphopantetheine transferase; holosynthase; acyl carrier protein synthetase; holo-ACP synthase; PPTase; AcpS; ACPS; acyl carrier protein synthase; P-pant transferase; CoA:apo-[acyl-carrier-protein] pantetheinephosphotransferase; CoA-[4'-phosphopantetheine]:apo-[acyl-carrier-protein] 4'-pantetheinephosphotransferase

## Reaction
* CoA-[4'-phosphopantetheine] + an apo-[acyl-carrier protein] = adenosine 3',5'-bisphosphate + an [acyl-carrier protein]

## Reactions in KEGG
* CoA + Apo-[acyl-carrier protein] <=> Adenosine 3',5'-bisphosphate + Acyl-carrier protein (R01625)

## Substrates
* CoA-[4'-phosphopantetheine]; apo-[acyl-carrier protein]

## Products
* adenosine 3',5'-bisphosphate; [acyl-carrier protein]

## Pathways
* Mycolic acid biosynthesis (map00074)
* Pantothenate and CoA biosynthesis (map00770)
* Metabolic pathways (map01100)
* Biosynthesis of secondary metabolites (map01110)

## Comment
* Requires Mg2+. All polyketide synthases, fatty-acid synthases and non-ribosomal peptide synthases require post-translational modification of their constituent acyl-carrier-protein (ACP) domains to become catalytically active. The inactive apo-proteins are converted into their active holo-forms by transfer of the 4'-phosphopantetheinyl moiety of CoA to the sidechain hydroxy group of a conserved serine residue in each ACP domain [3]. The enzyme from human can activate both the ACP domain of the human cytosolic multifunctional fatty-acid synthase system (EC 2.3.1.85) and that associated with human mitochondria as well as peptidyl-carrier and acyl-carrier-proteins from prokaryotes [6]. Removal of the 4-phosphopantetheinyl moiety from holo-ACP is carried out by EC 3.1.4.14, [acyl-carrier-protein] phosphodiesterase.

## Orthologs
* holo-[acyl-carrier protein] synthase (acpS, K00997): budding yeast PPT2; E. coli acpS
* enterobactin synthetase component D / holo-[acyl-carrier protein] synthase (entD, pptT, K02362): E. coli entD

## History
* EC 2.7.8.7 created 1972, modified 2006, modified 2022

## References
* Elovson J and Vagelos PR. Acyl carrier protein. X. Acyl carrier protein synthetase. J Biol Chem 243:3603-11 (1968) PMID:4872726
* Prescott DJ and Vagelos PR. Acyl carrier protein. Adv Enzymol Relat Areas Mol Biol 36:269-311 (1972) PMID:4561013
* Lambalot RH et al. A new enzyme superfamily - the phosphopantetheinyl transferases. Chem Biol 3:923-36 (1996) PMID:8939709
* Walsh CT et al. Post-translational modification of polyketide and nonribosomal peptide synthases. Curr Opin Chem Biol 1:309-15 (1997) PMID:9667867
* Mootz HD et al. 4'-phosphopantetheine transfer in primary and secondary metabolism of Bacillus subtilis. J Biol Chem 276:37289-98 (2001) PMID:11489886
* Joshi AK et al. Cloning, expression, and characterization of a human 4'-phosphopantetheinyl transferase with broad substrate specificity. J Biol Chem 278:33142-9 (2003) PMID:12815048
